Thoc3 (MGI:MGI:1920916)
GO-CAM causal activity model. Organism: Mus musculus.

Annotated activities:
- Thoc3 has protein binding; input Thoc2 [PMID 24315442]